Ortholog: dynamin-binding protein
KEGG ortholog K20705
Symbol: DNMBP, ARHGEF36, TUBA

## Diseases
- Cataract (H01202)

## Functional classification
- KEGG Orthology (KO) > Brite Hierarchies > Protein families: genetic information processing > Membrane trafficking
- Membrane trafficking > Others > Rho GTPase associated proteins > Rho guanine nucleotide exchange factors (GEFs)

## Genes in model organisms
- Homo sapiens (human): DNMBP
- Mus musculus (house mouse): Dnmbp
- Caenorhabditis elegans (nematode): dnbp-1
- Rattus norvegicus (rat): Dnmbp
- Danio rerio (zebrafish): dnmbp

## Cross-references
- GO: 0005089

## References
- Salazar MA et al. Tuba, a novel protein containing bin/amphiphysin/Rvs and Dbl homology domains, links dynamin to regulation of the actin cytoskeleton. J Biol Chem 278:49031-43 (2003) doi:10.1074/jbc.M308104200
